Pathway figure: Two major RNA export receptor pathways, nuclear RNA export factor 1 (NXF1)/nuclear transport factor 2-like export 1 (NXT1) and chromosome maintenance protein 1 (CRM1), are shown, and both are dysregulated in cancer
Paper: The Nuclear Pore Complex and mRNA Export in Cancer. Katherine L. B. Borden. Cancers (Basel). 2021 Jan;13(1):42. PMC7796397, F2
Candidate Homo sapiens genes, from OCR of the figure and alias matching: RANBP1, TPR, RANBP2, NXF3, TREX2, NXT1, NXF1, NUP62, RAE1, NUP153

Caption: The two major RNA export receptor pathways, nuclear RNA export factor 1 (NXF1)/nuclear transport factor 2-like export 1 (NXT1) and chromosome maintenance protein 1 (CRM1), are shown, and both are dysregulated in cancer. There are multiple routes to engage either of these pathways. For example, for the NXF1/NXT1 pathways, there are complexes that rely on ALY/REF (transcription export (TREX) and AREX) and also on GANP (TREX2). There are the intronless H2a RNAs with intronless transport elements (ITEs) that rely on SR proteins but additionally some intron-containing RNAs also require SR proteins. For the NXF1/NXT1 pathway, cargo release depends on DDX9/Gle1. There are also multiple routes to engage the CRM1 pathways. These are depicted for IFN1α, HuR, eIF4E, and NXF3. For the CRM1 pathway, cargo release involves RanGTP hydrolysis through either the RanBP1 or RanBP2 pathways (A). For the case of eIF4E overexpression (B), RanBP2 levels are reduced (depicted by fibrils in shadow) and RanBP1 levels are increased. Thus, the RanBP1 release pathways are thought to predominate. Once cargoes are released from both the NXF1/NXT1 and CRM1 pathways, exportins and associated factors are recycled (not shown). Only four cytoplasmic fibrils and four nuclear basket protrusions are displayed for simplicity of presentation (as there are eight fibrils per nuclear pore complex (NPC)). Factors known to be involved in cancer are encapsulated in red dashed lines. This is not an exhaustive list of all NPC factors that are dysregulated in cancer but highlights the fact that all facets of the NPC can be impacted (nuclear basket, central channel, and cytoplasmic fibrils).
